fatty acid β-oxidation I

7 reactions in ModelSEED biochemistry, ordered through shared intermediates.

1. 2,3,4-saturated fatty acyl-CoA synthetase (rxn19057): ATP + CoA + CPD66-39 <=> PPi + AMP + Saturated-Fatty-Acyl-CoA. EC 6.2.1.3
2. fatty acyl coenzyme A dehydrogenase (rxn19056): ETF-Oxidized + Saturated-Fatty-Acyl-CoA <=> ETF-Reduced + TRANS-D2-ENOYL-COA. EC 1.3.8.-, 1.3.99.3
3. probable enoyl-CoA hydratase/isomerase (rxn19654): CIS-DELTA3-ENOYL-COA <=> TRANS-D2-ENOYL-COA. EC 5.3.3.8
4. 3-hydroxybutyryl-CoA epimerase (rxn20483): D-3-HYDROXYACYL-COA <=> L-3-HYDROXYACYL-COA. EC 5.1.2.3
5. LCHAD (rxn16867): NAD + L-3-HYDROXYACYL-COA <=> NADH + H+ + 3-KETOACYL-COA. EC 1.1.1.211, 1.1.1.35
6. long-chain enoyl coenzyme A hydratase (rxn19657): L-3-HYDROXYACYL-COA <=> H2O + TRANS-D2-ENOYL-COA. EC 4.2.1.150, 4.2.1.17, 4.2.1.74
7. 3-ketothiolase (rxn19961): Acetyl-CoA + Saturated-Fatty-Acyl-CoA <=> CoA + 3-KETOACYL-COA. EC 2.3.1.16

Classes: Fatty Acid Degradation; Fatty Acid and Lipid Degradation; Degradation/Utilization/Assimilation

Contains: fatty acid β-oxidation III (unsaturated, odd number)